# DDR1
Type: protein
Organism: Homo sapiens
Identifier: Q08345
Protein name: Epithelial discoidin domain-containing receptor 1

Targets:
- DDR1 up-regulates the activity of TM4SF1 by binding. PMID 30187813
- DDR1 up-regulates the activity of DDR1 by phosphorylation at Tyr513. PMID 9659899
- DDR1 up-regulates the activity of PTPN11 by relocalization. PMID 16611743
- DDR1 increases the expression of CXCL5 by transcriptional regulation (indirect). PMID 34237033